Rickettsia species synthesize cell envelope glycoconjugates from imported host sugars and fuel the TCA cycle with a range of host-acquired metabolites
Wholly Rickettsia! Reconstructed Metabolic Profile of the Quintessential Bacterial Parasite of Eukaryotic Cells. Timothy P. Driscoll, et al. mBio. 2017 Sep-Oct;8(5):e00859-17. PMC5615194, F1

Rickettsia species synthesize cell envelope glycoconjugates from imported host sugars and fuel the TCA cycle with a range of host-acquired metabolites. (A) Previously shown to be imported, UDP-glucose is predicted to yield UDP-glucuronate and UDP-α-d-galactose, sugars likely to be used in LPS synthesis (light blue pathway lines). Synthesis of UDP-N-acetyl-d-mannosamine, another sugar likely incorporated into LPS, as well as pathways for O-antigen, lipid A, and lipid I of PGN (green pathway line), initiates with UDP-NAG. Without glycolysis enzymes, rickettsiae are predicted to import host NAG-1-P and convert this charged sugar to UDP-NAG via the uridyltransferase GlmU. d-Ribose 5-P, which is required to initiate CMP-Kdo synthesis, is also predicted to be imported from the host, provided that Rickettsia species lack enzymes of the pentose phosphate pathway. (B) Rickettsia species must acquire pyruvate for generation of PEP and acetyl-CoA. Pyruvate interconversions with Ser, Gly (via Ser), and malate are likely mediated by additional import of these molecules, ensuring that enough pyruvate enters the PDC to yield acetyl-CoA (brown). Aside from entering the TCA cycle (green), acetyl-CoA is also used in fatty acid biosynthesis and production of PHB (dark blue), a storage molecule that is metabolized when host energy sources are unavailable. Imported malate, glutamine (Gln), and glutamate (Glu) likely regulate the flow of acetyl-CoA into the TCA cycle, with Gln/Glu interconversions with 2-oxaloglutarate and oxaloacetate providing additional energy (dashed burgundy pathway lines). Generated aspartate is essential for initiation of the synthesis of DAP, which is used in PGN biosynthesis (light blue), a pathway nearly conserved except for a central hole (gray circle). DAP synthesis also requires generated succinyl-CoA, which is also used to synthesize porphyrins (orange). HTPA, (2S,4S)-4-hydroxy-2,3,4,5-tetrahydrodipicolinate.
